Overexpression of GD1a Ganglioside Sensitizes Motor Nerve Terminals to Anti-GD1a Antibody-Mediated Injury in a Model of Acute Motor Axonal Neuropathy
Overexpression of GD1a Ganglioside Sensitizes Motor Nerve Terminals to Anti-GD1a Antibody-Mediated Injury in a Model of Acute Motor Axonal Neuropathy. John A. Goodfellow, et al. J Neurosci. 2005 Feb 16;25(7):1620-1628. PMC6725939, F1

Abbreviated ganglioside biosynthetic pathway. In the GalNAcT-/- mice, disruption of the β-1,4-N-acetylgalactosaminyl transferase gene (Unigene name, Galgt1) results in the absence of all of the complex gangliosides beyond GM3 and GD3 (). In the GD3s-/- mice, disruption of the α-2,8-sialyl transferase II gene (Unigene name, Siat8a) results in the absence of b-series gangliosides and a compensatory overexpression of a-series gangliosides, including GD1a (; ). WT mice express varying levels of all gangliosides shown. Nomenclature is according to the IUPAC-IUB Joint Commission on Biochemical Nomenclature (1998) and Svennerholm (). CER, Ceramide; ○, galactose; □, N-acetylgalactosamine; •, glucose; ♦, N-acetylneuraminic acid/sialic acid. Carbon-carbon linkages are also shown.
